MNXR132442: reaction in the MetaNetX namespace

Reaction: Chromatin + Progesterone-receptor = Receptor-ligand complex
Not balanced or not checked.
Compounds:
- Chromatin (MNXM148990; sabiorkM:29601)
- Progesterone-receptor (MNXM163559; sabiorkM:29600)
- Receptor-ligand complex (MNXM162321; sabiorkM:29033)

The same reaction in each source database:
- SABIO-RK 13898: Progesterone-receptor + Chromatin = Receptor-ligand complex
- SABIO-RK 13920: Chromatin + Progesterone Receptor = Receptor-ligand complex
